MNXR164826: reaction in the MetaNetX namespace

Reaction: holo [BryA polyketide synthase] + 2 H(+) + (2R)-3-phosphoglycerate + NADPH = NADP(+) + D-lactyl-[BryA polyketide synthase] + phosphate + H2O
Mass and charge balanced.
Compounds:
- holo [BryA polyketide synthase] (MNXM1089684; metacycM:BryA-PKS), C14H25N3O8PS*2, charge -1, SMILES [*]N[C@@H](COP(=O)([O-])OCC(C)(C)[C@@H](O)C(=O)NCCC(=O)NCCS)C([*])=O
- H(+) (MNXM1; mnx:PROTON), H, charge 1, SMILES [H+]
- (2R)-3-phosphoglycerate (MNXM727604; chebi:58272), C3H4O7P, charge -3, SMILES O=C([O-])[C@H](O)COP(=O)([O-])[O-]
- NADPH (MNXM738702; chebi:57783), C21H26N7O17P3, charge -4, SMILES NC(=O)C1=CN([C@@H]2O[C@H](COP(=O)([O-])OP(=O)([O-])OC[C@H]3O[C@@H](N4C=NC5=C4N=CN=C5N)[C@H](OP(=O)([O-])[O-])[C@@H]3O)[C@@H](O)[C@H]2O)C=CC1
- NADP(+) (MNXM5; chebi:58349), C21H25N7O17P3, charge -3, SMILES NC(=O)C1=CC=C[N+]([C@@H]2O[C@H](COP(=O)([O-])OP(=O)([O-])OC[C@H]3O[C@@H](N4C=NC5=C4N=CN=C5N)[C@H](OP(=O)([O-])[O-])[C@@H]3O)[C@@H](O)[C@H]2O)=C1
- D-lactyl-[BryA polyketide synthase] (MNXM743858; metacycM:D-lactyl-BryA-PKS), C17H29N3O10PS*2, charge -1, SMILES [*]N[C@@H](COP(=O)([O-])OCC(C)(C)[C@@H](O)C(=O)NCCC(=O)NCCSC(=O)[C@@H](C)O)C([*])=O
- phosphate (MNXM9; chebi:43474), HO4P, charge -2, SMILES [H]OP(=O)([O-])[O-]
- H2O (WATER; mnx:WATER), H2O, charge 0, SMILES [H]O[H]

The same reaction in each source database:
- MetaCyc RXN-20460: holo [BryA polyketide synthase] + 3-phospho-D-glycerate + NADPH + 2 H+ => D-lactyl-[BryA polyketide synthase] + phosphate + H2O + NADP+
